Pathway figure: Retrotrapezoid nucleus, respiratory chemosensitivity and breathing automaticity
Paper: Retrotrapezoid nucleus, respiratory chemosensitivity and breathing automaticity. Patrice G. Guyenet, et al. Respir Physiol Neurobiol. ;168(1-2):59-68. PMC2734912, F1

Caption: A: In the adult, the RTN no longer possesses intrinsic pacemaker properties (). We postulate that the discharge of RTN neurons is regulated by their “chemical drive” (intrinsic pH-sensitivity and inputs from peripheral chemoreceptors) and by synaptic inputs that develop along with various behaviors that require large changes in respiration (emotions, stress and particularly physical exercise). B: In the neonate the RTN, a subset of neurons previously identified as the pfRG, is a cluster of pH-sensitive excitatory neurons endowed with intrinsic bursting activity (). We hypothesize that the intrinsic bursting properties of these neurons provide a background activity that enables these cells to be up and down regulated by the local pH and, presumably, also by inputs from peripheral chemoreceptors. C: graphic representation of how RTN neurons might regulate arterial PCO2 in the adult. The chemical drive of the RTN neurons is represented in blue and the other drives (synaptic drives from within the brain) in green. Any small deviation of PCO2 from the set-point translates into an increase or decrease in the chemical drive of the RTN cells; the effect is to increase or decrease ventilation and bring PCO2 back to the set-point (mechanism represented by the curved blue arrows). When metabolic requirements are low, the chemical drive may be the predominant factor that maintains the activity of the RTN neurons. D: theoretical concept of how RTN might differentially control the respiratory rhythm, the inspiratory motor outflow and the activity of expiratory muscles. The core components of the rhythm and pattern generating circuit are redrawn after . Excitatory neurons that presumably function via fast ionotropic transmission are in green. The pre-I glutamatergic neurons are the primary oscillator of the preBötC (). Inhibitory neurons that use ionotropic GABAergic or glycinergic transmission are in red (). RTN neurons are depicted in magenta to convey the notion that their post-synaptic effect may be mediated by a slow signaling pathway (“tonic drive”, )). Expiratory pre-motor neurons (E2, i.e. E-AUG) are located in the cVRG. These neurons derive their expiratory-augmenting membrane trajectory from inhibitory volleys (GABA or glycine) during the I and the post-I (E-DEC) phases of the respiratory cycle (). To account for evidence that the RTN region regulates expiration (), we hypothesize that a subset of RTN neurons provides a form of tonic excitatory drive to the expiratory pre-motor neurons of the cVRG (E2, green). RTN neurons collectively innervate the cVRG, rVRG, preBötC and BötC regions but the exact neuronal targets within these regions are unknown and it is also unknown whether the cVRG, rVRG, preBötC and BötC are differentially innervated by subsets of RTN neurons. Some of the ramp-I premotor neurons located in the dorsal respiratory group (not represented) may also be targeted by RTN neurons which innervate this region of the NTS. Finally, RTN neurons have a respiratory modulation with an intensity roughly proportional to that of the central respiratory drive (). This modulation could be a form of feedback that originates from inhibitory interneurons with early-I, E-DEC and E-2 activity (). The location of these inhibitory neurons in the ventral respiratory group where indicated is only a guess.
